MNXR118073: reaction in the MetaNetX namespace

Reaction: a [deoxyhypusine synthase]-L-lysine (MNXM147930) + H(+) (MNXM1) + N-(4-Aminobutylidene)-[eIF5A-precursor]-lysine (MNXM6342) = [eIF5A-precursor]-lysine (MNXM17467) + a [deoxyhypusine synthase]-N-(4-aminobutylidene)-lysine (MNXM97430)
Mass and charge balanced.
Compounds:
- a [deoxyhypusine synthase]-L-lysine (MNXM147930; metacycM:Deoxyhypusine-Synthase-Lysine), C6H12N2O*2, charge 0, SMILES [*][N-][C@@H](CCCC[NH3+])C([*])=O
- H(+) (MNXM1; mnx:PROTON), H, charge 1, SMILES [H+]
- N-(4-Aminobutylidene)-[eIF5A-precursor]-lysine (MNXM6342; chebi:80130), C11H20N4O2*2, charge 0, SMILES [*]NC(=O)[C@H](CCCC/N=C/CCCN)NC([*])=O
- [eIF5A-precursor]-lysine (MNXM17467; keggC:C07281), C7H13N3O2*2, charge 0, SMILES [*]NC(=O)[C@H](CCCCN)NC([*])=O
- a [deoxyhypusine synthase]-N-(4-aminobutylidene)-lysine (MNXM97430; metacycM:N-4-aminobutylidene-enzyme-lysine), C10H20N3O*2, charge 1, SMILES [*]N[C@@H](CCCC/N=C\CCC[NH3+])C([*])=O

The same reaction in each source database:
- MetaCyc RXN-13416: a [deoxyhypusine synthase]-N-(4-aminobutylidene)-lysine + an [eIF5A-precursor]-lysine => an [eIF5A-precursor]-N-(4-aminobutylidene)-lysine + a [deoxyhypusine synthase]-L-lysine + H+
